Regulon: HrcA regulon
Species: Comamonas testosteroni KF-1
Database: RegPrecise 3
Biological process: Heat shock response
Effector: Heat shock
Regulator family: HrcA
Regulator locus tag: CtesDRAFT_4775
Regulog: HrcA - Comamonadaceae
Regulator type: Transcription factor
Regulation mode: repressor
Size: 3 genes in 2 operons
Method: comparative genomics reconstruction; positions are relative to the first gene's start codon

Regulated operons:
Operon rpoH
  Site: TTAGCACTCTCTCTAACGGAGTGCTAA at -28 (score 6.8)
  rpoH (CtesDRAFT_2864): Heat shock response RNA polymerase sigma factor RpoH (Sigma 32)
Operon groS-groL
  Site: TTAGCACTCAATGGGGTTGAGTGCTAA at -111 (score 7)
  groS (CtesDRAFT_4575): Heat shock protein 60 family co-chaperone GroES
  groL (CtesDRAFT_4574): Heat shock protein 60 family chaperone GroEL
